RHEA:16217: L-arabinonolactonase

Enzyme classification: EC 3.1.1.15, L-arabinonolactonase
Equation: L-arabinono-1,4-lactone + H2O = L-arabinonate + H(+)
Left side:
- L-arabinono-1,4-lactone: CHEBI:17100; formula C5H8O5, charge 0; SMILES O=C1O[C@@H](CO)[C@H](O)[C@H]1O
- H2O [water]: CHEBI:15377; formula H2O, charge 0; SMILES O
Right side:
- L-arabinonate: CHEBI:16501; formula C5H9O6, charge -1; SMILES O=C([O-])[C@H](O)[C@@H](O)[C@@H](O)CO
- H(+) [hydron]: CHEBI:15378; formula H, charge 1; SMILES [H+]
Reaction SMILES (left to right): O=C1O[C@@H](CO)[C@H](O)[C@H]1O.[H]O[H]>>O=C([O-])[C@H](O)[C@@H](O)[C@@H](O)CO.[H+]
Status: approved, chemically balanced.
Gene Ontology function: GO:0050021 L-arabinonolactonase activity
Cross-references: MetaCyc L-ARABINONOLACTONASE-RXN; KEGG R02526

Enzymes curated in Swiss-Prot (2 proteins, 2 organisms):
- Azospirillum brasilense: araB, L-arabinolactonase (Q1JUP5; experimental; PMID:16950779)
- Haloferax volcanii (strain ATCC 29605 / DSM 3757 / JCM 8879 / NBRC 14742 / NCIMB 2012 / VKM B-1768 / DS2) (Halobacterium volcanii): xacC, Pentonolactonase XacC (D4GP31; experimental; PMID:28854683)

Literature: PMID:16950779, PMID:13271422
